Snai1: innate immunity interactions
Curated in InnateDB. Organism: Mus musculus.

- CDH1 interacts with Snai1 (transcriptional regulation; CDH1 dna). electrophoretic mobility supershift assay, PMID 10655587
- Cdh1 interacts with Snai1 (transcriptional regulation; Cdh1 dna). one hybrid, PMID 10655586